ITGA6-ITGB4-Laminin10/12 complex 2

Organism: Homo sapiens

Subunits
Integrin alpha-6 (ITGA6, UniProt P23229). Integrin alpha-6/beta-1 is a receptor for laminin on platelets. Integrin alpha-6/beta-4 is a receptor for laminin in epithelial cells and it plays a critical structural role in the hemidesmosome.
Integrin beta-4 (ITGB4, UniProt P16144). Integrin alpha-6/beta-4 is a receptor for laminin. Plays a critical structural role in the hemidesmosome of epithelial cells. Is required for the regulation of keratinocyte polarity and motility.
Laminin subunit alpha-5 (LAMA5, UniProt O15230). Binding to cells via a high affinity receptor, laminin is thought to mediate the attachment, migration and organization of cells into tissues during embryonic development by interacting with other extracellular matrix components.
Laminin subunit beta-2 (LAMB2, UniProt P55268). Binding to cells via a high affinity receptor, laminin is thought to mediate the attachment, migration and organization of cells into tissues during embryonic development by interacting with other extracellular matrix components.
Laminin subunit gamma-1 (LAMC1, UniProt P11047). Binding to cells via a high affinity receptor, laminin is thought to mediate the attachment, migration and organization of cells into tissues during embryonic development by interacting with other extracellular matrix components.